malonate semialdehyde decarboxylase
KEGG ortholog K14422
Symbol: msaD
EC: 4.1.1.-

[Reactions catalysed]
  3-Oxopropanoate <=> Acetaldehyde + CO2 (R06973)

[Pathways]
  Chloroalkane and chloroalkene degradation (map00625)
  Microbial metabolism in diverse environments (map01120)

[Cross-references]
  GO: 0034952

[References]
  Poelarends GJ et al. Mechanistic characterization of a bacterial malonate semialdehyde decarboxylase: identification of a new activity on the tautomerase superfamily. J Biol Chem 278:48674-83 (2003) doi:10.1074/jbc.M306706200
